Automatic matches of the figure's words to Homo sapiens gene names (unchecked): HIRA, PGLS, G6PD, GPI

Caption: Schematic overview of metabolic pathways of B. cereus GYRND102. The portrayed routes were recognized relying on the GYRND102 genomic data, showing the strain possesses genes consistent with the decomposing ability of several aromatic compounds. The strain also carries a complete set of genes that contributed to carbohydrate metabolic pathways involving the Krebs (tricarboxylic acid) cycle, glycolysis/gluconeogenesis, the pentose phosphate pathway, and pyruvate metabolism. The latter contains the genes involved in the flagellar assembly system, as well as the secretion systems, including Tat and Sec-SRP systems. Furthermore, multiple genes are present in this strain relating to nitrogen metabolism, two-component regulatory systems, and the ABC transporter system
Paper: Comprehensive genomic analysis of a novel Bacillus cereus decomposing toluene potentially applicable in bioremediation. Maryam Safari, et al. Microbiol Spectr. 2026 Jan;14(1). PMC12772314, F8
Pathway figure: Metabolic pathways of B
